Nanotubes, Carbon (part 3 of 7)
Mus musculus, Comparative Toxicogenomics Database, MeSH D037742

- Dcaf8, Dcc, Dcdc2a, Dcn, Dcp1b, Dctn6, Dcxr, Ddb2, Ddc, Ddo, Ddr2, Ddx17, Ddx25, Ddx3x, Ddx46, Ddx5, Ddx6, Defb41, Dennd4a, Dennd5b, Dennd6a, Deptor, Dexi, Dgkb, Dgkg, Dhdh, Dhrs3, Dhrs7, Diaph1, Dido1, Dip2c, Diras2, Dixdc1, Dkk3, Dkkl1, Dleu2, Dlg3, Dmd, Dmpk, Dnaaf4, Dnah10, Dnah11, Dnah12, Dnah2, Dnah3, Dnah5, Dnah6, Dnah7a, Dnah7b, Dnah7c, Dnah8, Dnah9, Dnai1, Dnai2, Dnai3, Dnai4, Dnai7, Dnaja4, Dnajb2, Dnali1, Dnase2a, Dock11, Dock4, Dock6, Dop1b, Dpep1, Dpm1, Dpp4, Dpyd, Dpysl2, Drc1, Drc3, Dst, Dtd1, Dtx1, Dusp16, Dusp26, Dusp3, Dvl3, Dydc2, Dync2h1, Dync2i1, Dync2i2, Dync2li1, Dynlrb2, Dynlt4, Dyrk2, Dzank1, Dzip1, E2f2, E4f1, Ear1, Ear12, Ebpl, Echdc3, Ecm2, Ednrb, Efcab10, Efcab12, Efcab14, Efcc1, Efemp1, Efhb, Efhc1, Efna1, Efnb1, Efnb2, Egfl7, Ehd4, Ehf, Eif2s3y, Eif3c, Eif4a2, Elac1, Elavl1, Elf5, Elk1, Elmod1, Elmod3, Elof1, Emb, Emid1, Eml1, Emp2, Endou, Eng, Enho, Enkur, Eno3, Eno4, Enpep, Enpp2, Enpp5, Ensa, Entpd2, Entpd5, Entpd8, Entrep3, Eny2, Eomes, Epas1, Hlf, Epb41, Epb41l4b, Epb41l5, Epc1, Epc2, Epha1, Ephb3, Ephb4, Ephb6 (PMID 25554681)
- Ephx1, Ephx4, Epn2, Epor, Erbin, Erg, Erlec1, Erln, Ermn, Esm1, Espn, Esr2, Esrrg, Esyt3, Etfbkmt, Etl4, Etnk1, Ets1, Etv1, Evc, Evi5, Evl, Ewsr1, Exoc3, Exoc6b, Exoc8, Exosc7, Eya1, Ezh1, Faah, Fabp1, Fahd2a, Faim2, Fam110a, Fam117b, Siral2, Fam120b, Fam120c, Fam131a, Fam13a, Fam149a, Fam161a, Fam161b, Fam162b, Fam171a1, Fam178b, Fam193b, Fam216b, Fam221a, Fam222a, Fam47e, Fam53b, Fam76a, Fam78b, Fam81a, Fam81b, Sack1e, Fam89a, Fam98c, Fancc, Fank1, Farp1, Fbln1, Fbln5, Fbrsl1, Fbxl12, Fbxl13, Fbxl2, Fbxl20, Fbxl7, Fbxo21, Fbxo25, Fchsd2, Fcmr, Fcrla, Fendrr, Fgd4, Fgf1, Fgf18, Fgfr1op2, Fgfr2, Fgfr3, Fgfr4, Fgfrl1, Fggy, Fhad1, Fhdc1, Fhip1b, Fhip2a, Fhit, Fhl1, Fibin, Fign, Flcn, Flrt1, Flt1, Flt3l, Fmo1, Fmo3, Fmo5, Fn3k, Fnbp1, Fnbp1l, Fndc1, Fnta, Foxa1, Foxa2, Foxf1, Foxf2, Foxj3, Foxk1, Foxn3, Foxo1, Foxo6, Foxp1, Fpr1, Fras1, Frat1, Frg1, Frmd4a, Frmd4b, Frmpd1, Fry, Fscn3, Fsd1l, Fsip1, Fxyd1, Fxyd2, Fyco1, Fzd6, Fzd7, Gaa, Gab3, Gabarapl1, Gal, Galnt10, Galnt15, Galnt5, Gamt, Gap43, Gas6, Gata2, Gata3, Gbp4, Gchfr, Gcm1, Gcnt2, Gdf1, Gfra2, Gfra4 (PMID 25554681)
- Ghr, Gid4, Gigyf1, Gimap8, Gin1, Gja5, Gjb6, Gkn3, Gla, Glcci1, Gls, Glul, Gnao1, Gnb5, Gng11, Gng8, Gnmt, Golga4, Golgb1, Golm2, Gp9, Gpank1, Gpatch1, Gpatch8, Gpbp1l1, Gpc3, Gpd1, Gpm6a, Gpr157, Gpr34, Gprasp1, Gprasp2, Gprc5c, Gprin3, Gpsm2, Gpt, Gramd1b, Gramd1c, Gramd4, Grb14, Grb7, Grcc10, Grem2, Grhl1, Grhl2, Gria1, Grk3, Grtp1, Gsg1l, Gsk3b, Gsn, Gsta2, Gsta3, Gsta4, Gstm1, Gstm2, Gstm3, Gstm4, Gstm6, Gstt1, Gstt3, Gstz1, Gtf2i, Gucy1a1, Gucy1a2, Gulp1, Gyg1, Gzma, Gzmb, Gzmm, H1f2, H2ac18, H2az2, H2bc1, H2bc14, H2bc4, H2bc6, H2-Oa, H2-Ob, H2-Q4, H3c15, Hacd3, Hacd4, Hace1, Hacl1, Hadh, Hba-a1, Hba-a2, Hbb-b1, Hbp1, Hc, Hccs, Hcfc1r1, Hdac5, Hdac7, Hdgfl3, Heca, Hemgn, Hepacam2, Herpud1, Hes1, Hes2, Hexa, Hexb, Hexim2, Hey1, Higd1b, Hint2, Hivep2, Hmcn1, Hmg20a, Hmgb1, Hmgcs2, Hmgn5, Hnrnph1, Hnrnph3, Hnrnpm, Hnrnpr, Hnrnpul2, Hook3, Hopx, Hoxa1, Hoxa7, Hoxb5, Hoxb5os, Hp1bp3, Hr, Hs3st1, Hs3st6, Hsd17b11, Hsd17b8, Hsp90b1, Hspa12b, Hspa2, Hspa4l, Hspg2, Hsph1, Htr4, Huwe1, Hyal1, Hyal2, Hycc2, Hydin, Hyi, Id1, Id4, Ids, Idua, Ifngr1, Ifnlr1 (PMID 25554681)
- Ift122, Ift46, Ift81, Ift88, Igf1r, Igfbp2, Igfbp3, Igfbp5, Igfbp6, Igflr1, Ighd, Ighv1-54, Igkv5-39, Igsf10, Igsf3, Igsf9, Il11ra1, Il17d, Il17rd, Il18, Il22ra2, Il2rb, Il6ra, Ilkap, Imp3, Impact, Inafm1, Ing1, Ing3, Ing4, Inmt, Ino80b, Inpp4b, Inpp5a, Inpp5k, Insig1, Insr, Ints6l, Ipcef1, Drc11, Drc10, Iqsec2, Irf2bp2, Irf8, Irs1, Irx2, Irx3, Irx5, Islr, Isoc2b, Itga1, Itga4, Itga6, Itga8, Itgb5, Itgb7, Itih5, Itk, Itm2b, Itpka, Itpr1, Itpr2, Itprid1, Itprip, Itpripl2, Itsn1, Ivd, Ivns1abp, Izumo4, Jade1, Jakmip1, Jdp2, Jmjd1c, Jmy, Jun, Kank1, Kank2, Kank3, Kank4, Kansl3, Kat6b, Kazald1, Kbtbd11, Kcna6, Kcnb1, Kcnc3, Kcnd3, Kcne2, Kcnh3, Kcnip4, Kcnj13, Kcnmb2, Kcnmb4, Kcnq1ot1, Kcnrg, Kctd12b, Kctd14, Kctd2, Kdm3a, Kdm3b, Kdm5b, Kdm6a, Kdr, Khk, Kif13a, Kif16b, Kif1b, Kif21a, Kif21b, Kif26a, Kif26b, Kif27, Kif3a, Kif6, Kifc2, Kiss1, Kit, Kitl, Kiz, Klc4, Klf10, Klf12, Klf15, Klf2, Klf7, Klf9, Klhdc8b, Klhl13, Klhl17, Klhl21, Klhl24, Klhl28, Klhl8, Klkb1, Klra1, Klra12, Klra15, Klra16, Klra22, Klra23, Klra27, Klra3, Klra4, Klra7, Klra8, Klrb1, Klrb1a, Klrb1b, Klrc1, Klrd1 (PMID 25554681)
- Klre1, Klri2, Kmt2c, Kmt2e, Kmt5b, Kmt5c, Kndc1, Krabd3, Krr1, Krt23, Krt79, Krtap16-1, Krtap19-4, Krtap5-5, Kyat1, Lama2, Lama3, Laptm5, Lat, Lats2, Lbx2, Lck, Ldaf1, Ldb2, Ldhb, Lef1, Leng8, Lepr, Lgals2, Lgals4, Lgi3, Lgi4, Lhpp, Lifr, Limch1, Lime1, Lims2, Lin52, Lmbr1l, Lmbrd1, Lmo2, Lnx1, Lpar4, Lpgat1, Lpin1, Lpin2, Lratd2, Lrba, Lrch1, Lrguk, Lrig3, Lrp6, Lrrc1, Lrrc17, Lrrc23, Lrrc26, Lrrc31, Lrrc34, Lrrc36, Lrrc43, Lrrc45, Lrrc51, Lrrc56, Lrrc8b, Lrrcc1, Lrrfip1, Lrrk1, Lrrn3, Lrrn4, Sap25, Lsp1, Ltbp4, Ltc4s, Luc7l2, Luc7l3, Lurap1l, Luzp1, Ly6d, Ly6g6d, Lypd2, Lypd6, Lyrm2, Lysmd1, Lyz1, Lyzl4, Lzts2, Lzts3, Macf1, Macrod1, Madd, Maf1, Magef1, Magi1, Magi3, Magix, Malat1, Mamdc2, Maml2, Maml3, Man1a2, Maob, Map1lc3b, Map3k1, Map3k2, Map3k4, Map3k5, Map6d1, Map7, Mapk1ip1, Mapk8ip3, Mapk9, Mapre2, Mapt, Marchf7, Marco, Marveld1, Mat2a, Mat2b, Matn4, Mbd6, Mbnl1, Mbtd1, Mbtps1, Mcc, Mccc1, Mccc2, Mcf2l, Mcrip1, Mdh1b, Mdm4, Mecom, Mecp2, Med16, Medag, Megf6, Megf9, Meig1, Meis1, Meis2, Mepce, Mesp1, Mettl24, Mettl27, Mettl5, Mettl6, Mfap1a, Mfap1b, Mfap5, Mfsd2b, Slc60a1, Mfsd6 (PMID 25554681)
- Mfsd6l, Mgat3, Mgll, Mgst1, Mgst2, Mia, Mib2, Mical2, Mical3, Mid1ip1, Mid2, Mill2, Mindy2, Mir17hg, Misfadt, Mknk2, Mlf1, Mllt10, Mllt6, Mlxipl, Mmp11, Mmp15, Mmut, Mn1, Mnt, Mok, Morn1, Morn2, Morn5, Mpped2, Mpv17l, Mrc2, Mrgprg, Ms4a4d, Msh2, Msi2, Msl1, Msrb2, Mta3, Mtarc1, Mtcl1, Mtcl2, Mtcp1, Mtfr1l, Mtfr2, Mthfd1, Mtif2, Mtmr12, Mtmr3, Mtus1, Mtus2, Mtx3, Muc16, Mvb12b, Mxra7, Mxra8, Myb, Mycbpap, Myct1, Myh10, Myh14, Myh7, Myh7b, Myl12b, Mylip, Mylk3, Myo1b, Myo1c, Myo5c, Mysm1, Myzap, Mzb1, N4bp2, Nadk2, Naip5, Nav2, Naxd, Nbeal1, Nbl1, Nckap5, Ncoa1, Ncoa3, mt-Nd2, mt-Nd3, mt-Nd4, mt-Nd4l, Ndnf, Ndor1, Ndrg2, Ndst1, Neat1, Nebl, Necab2, Nedd4l, Neil2, Nek11, Nek5, Nek7, Nemp2, Nenf, Nes, Net1, Neu2, Neurl1a, Neurl4, Nfatc1, Nfe2l3, Nfia, Nfib, Nfic, Ngb, Ngef, Ngrn, Nherf2, Nhlrc2, Nhlrc4, Nhsl2, Nipal3, Nisch, Nkain4, Nkd2, Nkg7, Nktr, Nme3, Nme5, Nme9, Nnt, Nos1ap, Notch1, Notch4, Nova2, Nox4, Npff, Nphp1, Nphp3, Npnt, Npr2, Npr3, Nptxr, Npw, Npy1r, Nr1d2, Nr1i3, Nr2c1, Nr2f1, Nr2f2, Nr3c1, Nr4a2, Nrbp2, Nrep (PMID 25554681)
- Nrg2, Nrgn, Nrn1, Nrxn1, Nrxn2, Nsd1, Nsg2, Nsmaf, Nsmf, Nsun7, Ntaq1, Ntn4, Nub1, Nudt10, Nudt11, Nudt13, Nudt16, Nudt7, Numa1, Nup210, Nupr1, Nupr2, Nxpe3, Nxpe4, Nxph3, Oard1, Oaz2, Ociad2, Odad2, Odad3, Odad4, Oga, Ogfod1, Ogn, Ogt, Olfml1, Omd, Oprm1, Or4f59, Or5b112, Or6p1, Or9s14, Osbpl1a, Osbpl5, Osbpl6, Osgin1, Otud1, Ovol2, Oxct1, Oxr1, P2rx5, P4ha1, Pabpc4l, Pacrg, Padi2, Pafah2, Paip2, Pak4, Pakap, Palld, Palmd, Pals1, Pamr1, Pan2, Pan3, Paqr6, Paqr7, Pard3, Pard6g, Parp4, Parp6, Patj, Paxbp1, Pbld1, Pbx1, Pbxip1, Pcdh12, Pcdhac2, Pcdhga9, Pced1b, Pclo, Pcm1, Pcmtd1, Pcmtd2, Pcnt, Pcnx1, Pcnx2, Pcnx4, Pcolce, Pcolce2, Pcsk6, Pcyt2, Pdcd4, Pde3a, Pde4a, Pde4c, Pde4d, Pde5a, Pde8b, Pdgfa, Pdgfra, Pdgfrb, Pdhb, Pdia2, Pdk2, Pdlim4, Pdp1, Pdp2, Pdpk1, Pdxk, Pdzd2, Pdzk1ip1, Pebp1, Peg13, Pelo, Per2, Per3, Pex6, Pfdn5, Pfn2, Pgap6, Pgm2l1, Pgm5, Pgrmc1, Pgrmc2, Phactr1, Phactr2, Phc3, Pheta1, Phex, Phf1, Phf21a, Phf3, Phgdh, Phkg2, Phldb3, Phyhd1, Pi16, Pi4k2b, Pias1, Pid1, Pierce2, Piezo2, Pigc, Pigv, Pih1d2, Pik3ip1, Pink1, Pinx1, Pir (PMID 25554681)
- Pitpnc1, Pitpnm3, Pkd1, Pkd2, Prkd2, Pkn3, Pkp2, Pla2g1b, Pla2r1, Plaat3, Plagl1, Plcb1, Plcb3, Plcb4, Plcg1, Plch2, Plcl1, Plekhb1, Plekhd1, Plekhg5, Plekhh1, Plekhh3, Plin3, Plin5, Plk5, Pllp, Plod2, Plp1, Plpbp, Plpp3, Plscr4, Pltp, Plxdc1, Plxdc2, Plxnd1, Pmp22, Pxmp2, Pnck, Pnisr, Pnma2, Pnrc1, Pof1b, Pofut1, Polg2, Poli, Polr3gl, Pomgnt2, Pon1, Por, Pou2af1, Pou2f1, Pou2f2, Pou6f1, Ppara, Pparg, Ppargc1a, Ppbp, Ppfia3, Ppfibp2, Ppig, Ppil6, Ppip5k1, Ppm1f, Ppm1k, Ppm1l, Ppp1r12a, Ppp1r12b, Ppp1r13b, Ppp1r14c, Ppp1r16a, Ppp1r3c, Ppp1r9a, Ppp2r2b, Ppp2r5a, Ppp3ca, Ppp4r3b, Pptc7, Prcp, Prdm1, Prdm16, Prdm6, Prdm8, Prex1, Prex2, Prf1, Prickle1, Prickle2, Prkaa2, Prkab2, Prkag2, Prkar2b, Prkca, Prkcb, Prkce, Prkci, Prkcz, Prkd3, Prkg2, Prkn, Prmt2, Proca1, Prodh, Prom1, Prom2, Prorsd1, Prpf39, Prpf40b, Prpsap2, Prr15, Prr18, Prrc2b, Prss23, Prss8, Prx, Prxl2a, Prxl2c, Psd3, Psg23, Ptchd3, Pten, Tep1, Ptk2, Ptma, Ptp4a2, Ptpdc1, Ptpn13, Ptpn18, Ptpn21, Ptprb, Ptprcap, Ptprs, Ptpru, Ptprz1, Pttg1, Pum2, Purg, Pwwp2b, Pwwp3a, Pwwp4b, Pxdc1, Pxmp4, Pxylp1, Qki, R3hdm2, Rab11fip3, Rab12, Rab17, Rab19, Rab2b, Rab3a, Rab3c, Rab5b, Rab6b (PMID 25554681)
- Rabac1, Rabgap1, Rabgap1l, Rabl2, Rac3, Rad21, Rad51d, Rai1, Ralbp1, Ralgapb, Ramp1, Ramp2, Rapgef3, Rapgef5, Rapgef6, Rapgefl1, Rarb, Rarres2, Rasef, Rasgef1a, Rasgrp1, Rasgrp3, Rasl12, Rassf3, Rassf7, Rassf9, Raver2, Rb1cc1, Rbak, Rbbp6, Rbm12b2, Rbm28, Rbm33, Rbm39, Rbm5, Rbm6, Rbms3, Rbmxl2, Rbp1, Rbp7, Rc3h1, Rcan2, Rcn1, Rcn3, Rcsd1, Rdm1, Rec8, Reck, Reep6, Rep15, Reps2, Rex2, Rftn2, Rgmb, Rgs10, Rgs11, Rgs3, Rgs7bp, Rgs9, Rhbg, Rhebl1, Rhox8, Rhpn2, Ribc1, Rictor, Rida, Riiad1, Rin2, Ripor2, Ripply3, Rmdn2, Rmnd5a, Rmrp, Rn4.5s, Rnase10, Rnase2a, Rnase4, Rnase6, Rnf145, Rnf146, Rnf166, Rnf167, Rnf186, Rnf214, Rnf215, Rnf38, Rnf43, Rnf6, Rnf8, Rnpc3, Rnu1b6, Rnu2-10, Robo2, Rock2, Ropn1l, Rora, Rp9, Rpgr, Rpgrip1l, Rpl22, Rpl27a, Rprl2, Rps21, Rps24, Rps27, Rs1, Rs5-8s1, Rsbn1, Rslcan18, Rsph1, Rsph14, Rsph3b, Rsph4a, Rsph9, Rspo1, Rsrp1, Rtkn, Rtkn2, Rtn1, Rtn2, Rtp3, Rufy2, Runx1t1, Rusc2, S100g, S100pbp, S1pr1, S1pr5, Safb, Samd12, Samd4, Samd5, Sash1, Satb1, Saxo2, Saxo4, Sbds, Sbno1, Sbsn, Scaf11, Scarf2, Scd2, Scel, Scgb1a1, Scgb1c1, Scgb3a2, Scml4, Scn3a, Scn7a, Scrn1 (PMID 25554681)
- Scrn3, Scube1, Scube2, Scx, Sdad1, Sdc2, Sdf4, Sdr42e1, Sec14l3, Sec14l4, Sec16b, Sec62, Selenbp1, Selenop, Selenow, Sema3a, Sema3c, Sema3e, Sema3g, Sema4c, Sema6a, Sema6c, Septin4, Septin6, Serf1, Serf2, Serpinb1a, Sertad2, Sesn1, Sesn3, Setd1b, Setd2, Setd7, Sf3b1, Sfmbt2, Sfrp2, Sftpb, Sftpc, Sgms1, Sgpp1, Sgsh, Sgsm2, Sh3bgr, Sh3bp5, Sh3bp5l, Sh3d19, Sh3rf2, Shc4, Shisa2, Shld2, Siae, SIGLEC5, Siglecg, Siglech, Sik3, Sipa1l1, Sipa1l2, Sipa1l3, Sirt1, Sirt3, Sirt4, Six1, Six4, Skap1, Skint3, Skint7, Slc10a1, Slc12a2, Slc12a5, Slc12a6, Slc13a4, Slc14a1, Slc15a2, Slc16a11, Slc16a9, Slc1a3, Slc22a17, Slc67a1, Slc22a23, Slc23a2, Slc24a3, Slc25a17, Slc25a27, Slc25a36, Slc25a37, Slc25a42, Slc29a1, Slc2a4rg-ps, Slc35d1, Slc35f3, Slc36a2, Slc38a1, Slc38a4, Slc38a5, Slc38a9, Slc43a3, Slc46a3, Slc48a1, Slc4a3, Slc4a5, Slc5a12, Slc6a9, Slc7a10, Slc7a4, Slco2b1, Slco3a1, Slitrk6, Smad6, Smad9, Smarca2, Smarcal1, Smg6, Smim11, Smim5, Smo, Smoc2, Smpdl3a, Sms, Smurf2, Snai2, Snapin, Snca, Sned1, Snhg11, Snora47, Snord3b1, Snrk, Snta1, Sntb1, Sntn, Snx21, Snx22, Snx25, Snx29, Socs2, Sod1, Son, Sorbs1, Sorbs3, Sord, Sorl1, Sox11, Sox18, Sox2, Sox4, Sp1, Sp4, Spa17, Spag11b, Spag16 (PMID 25554681)
- Spag17, Spag6, Spag7, Spata17, Spats2, Spef1, Spef2, Spib, Spint2, Spn, Spon1, Spop, Sppl3, Spry1, Sptan1, Sptbn1, Sptssa, Srcin1, Srgap3, Srr, Srrm2, Srsf11, Srsf5, Ss18, Ssbp1, Ssbp3, Ssh2, Sspn, St3gal6, St6galnac1, St6galnac2, Stag2, Stap1, Stard13, Stard8, Stard9, Stat5b, Stim1, Stimate, Stk10, Stk25, Stk33, Stk4, Stmn1, Stmn2, Stmnd1, Ston1, Strbp, Stxbp6, Styxl1, Sub1, Sulf1, Sult1d1, Sun2, Svil, Svip, Swap70, Syde1, Syf2, Syn2, Synb, Syne1, Syne2, Synj2bp, Synm, Synpo2, Synrg, Syt5, Sytl2, T2, Tab1, Tacc2, Taf1, Taf7l, Taf8, Tafazzin, Tal1, Taok1, Tasor, Tbc1d10c, Tbc1d16, Tbc1d30, Tbcel, Tbl1xr1, Tbx1, Tbx21, Tbx22, Tbx3, Tbx6, Tcap, Tcea3, Tceal1, Tceal3, Tcf20, Tcf21, Tcf4, Tcf7, Tcf7l2, Tcn2, Tcp11l2, Tctn2, Tdrd3, Tead1, Tecpr1, Tef, Tekt1, Tekt2, Tekt4, Tenm4, Tent5c, Terf2, Tesc, Tet1, Tet2, Tex26, Tfb2m, Tfcp2l1, Tgfb3, Tgfbr3, Thap3, Thbd, Thbs3, Thnsl2, Thra, Thrap3, Thrb, Thrsp, Timp2, Tinag, Tle1, Tle2, Tlk1, Tln2, Tlr12, Tmcc2, Tmcc3, Tmeff2, Tmem106b, Tmem107, Tmem109, Tmem116, Tmem119, Tmem132c, Tmem132d, Tmem14a, Tmem177, Tmem184a, Tmem200a, Tmem201, Tmem205 (PMID 25554681)
- Tmem212, Tmem220, Tmem232, Tmem245, Tmem35a, Tmem42, Tmem44, Tmem50b, Tmem59, Tmem63b, Tmem80, Tmem81, Tmem87a, Tmem8b, Tmie, Tmprss13, Tmprss2, Tmsb4x, Tmtc1, Tmtc4, Tnfrsf13b, Tnfrsf13c, Tnfrsf19, Tnfrsf25, Tnfsf10, Tnk2, Tnn, Tnrc18, Tnrc6a, Tnrc6c, Tns1, Tns2, Tnxb, Tob1, Tob2, Togaram2, Tom1l2, Tox3, Tpcn1, Tpcn2, Tppp, Tppp3, Tprg1l, Tprkb, Tpsb2, Tra2a, Traf1, Traf3ip3, Traf5, Trak2, Trappc6a, Trarg1, Treml1, Trib2, Tril, Trim11, Trim2, Trim25, Trim33, Trim35, Trip11, Trmt13, Trnp1, Trp53bp2, Trp53inp1, Trp53inp2, Trp73, Trpc3, Trpm1, Trpm6, Tsacc, Tsc1, Tsc22d1, Tsc22d3, Tspan12, Tspan13, Tspan15, Tspan2, Tspan32, Tspan7, Tspyl4, Tsr2, Tst, Tstd1, Ttc12, Ttc14, Ttc16, Ttc28, Ttc29, Ttc3, Ttc33, Ttc34, Ttc38, Ttc5, Ttll3, Ttll6, Ttll9, Tug1, Tut4, Twsg1, Txk, Txlng, Txndc16, Txnip, Txnrd3, Uba7, Ube2b, Ube2o, Ubn2, Ubtf, Ubxn10, Ubxn11, Ulk1, Ulk2, Unk, Upf3b, Upk1a, Upk1b, Upk3a, Upk3b, Uri1, Use1, Usp2, Usp20, Usp36, Usp7, Utp6, Utrn, Vamp2, Vamp4, Vamp5, Vash1, Vegfa, Vegfd, Vezf1, Vipr1, Vipr2, Vkorc1, Vldlr, Vmac, Vpreb3, Vps51, Vps54, Vtn, Vwa3a, Vwa5b2, Wars2, Wbp1, Wdr13, Wdr38 (PMID 25554681)
- Wdr45, Wdr89, Wfdc1, Wfdc10, Wfdc16, Wfdc8, Wnk1, Wnt1, Wnt10b, Wnt2, Wscd2, Wt1, Wwc1, Wwc2, Wwp1, Xist, Xkrx, Xpa, Xpc, Xpnpep2, Yipf4, Yipf6, Ypel2, Ypel3, Ythdc1, Zap70, Zbtb11, Zbtb14, Zbtb16, Zbtb20, Zbtb37, Zbtb4, Zbtb40, Zbtb44, Zc2hc1a, Zc3h11a, Zc3h13, Zc3h6, Zcchc7, Zcchc9, Zdhhc1, Zdhhc14, Zdhhc22, Zdhhc3, Zer1, Zfand1, Zfand5, Zfhx3, Zfp101, Zfp113, Zfp148, Zfp182, Zfp212, Zfp217, Zfp251, Zfp266, Zfp280d, Zfp287, Zfp292, Zfp318, Zfp322a, Zfp329, Zfp352, Zfp354c, Zfp362, Zfp365, Zfp395, Zfp408, Zfp442, Zfp445, Zfp446, Zfp457, Zfp462, Zfp467, Zfp474, Zfp523, Zfp579, Zfp609, Zfp612, Zfp62, Zfp628, Zfp629, Zfp641, Zfp652, Zfp658, Zfp663, Zfp664, Zfp688, Zfp697, Zfp704, Zfp712, Zfp715, Zfp740, Zfp747, Zfp760, Zfp763, Zfp85, Zfp866, Zfp867, Zfp869, Zfp871, Zfp874b, Zfp882, Zfp930, Zfp931, Zfp932, Zfp945, Zfp949, Zfp955a, Zfp955b, Zfr2, Zftraf1, Zfyve21, Zfyve27, Zhx3, Zkscan14, Zkscan8, Zmat1, Zmat4, Zmym3, Zmym5, Zmym6, Zmynd10, Zmynd11, Zmynd12, Zmynd8, Zranb1, Zrsr2-ps1, Zscan12, Zscan26, Zyx, Zzz3 (PMID 25554681)
- A1bg, Aacs, Aagab, Aasdhppt, Abca2, Abca7, Abcc6, Abcd2, Abcd3, Abcg8, Abhd14a, Abhd6, Abtb2, Acaca, Acat2, Acat3, Acmsd, Aco1, Acot1, Acot11, Acp5, Acsl4, Acsl5, Acsm5, Acss3, Actg2, Actr2, Acy1, Adam32, Adamts13, Adamts2, Adamtsl2, Adcy4, Adcy5, Adgre1, Adgrf1, Adgrg3, Adipoq, Adra1b, Adtrp, Afg1l, Afp, Aif1, Aifm3, Akr1c14, Akr1c20, Akr1c6, Akr1d1, Akr1e1, Aldh1a7, Alg14, Alkbh7, Amdhd1, Amt, Amy2a5, Angptl6, Anks4b, Anxa2, Anxa5, Apol7a, Apol7b, Apol9a, Apol9b, Aqp8, Arf5, Arhgap18, Arhgap26, Arhgef16, Arrdc4, Arsa, Art3, Aspdh, Ass1, Atat1, Atg10, Atp1b1, Atp23, Atp4a, Atp5f1a, Atp5f1b, Atp5if1, Atp5me, Atp6ap1, Atp6v0d2, Axl, Bcam, Bco2, Bdh1, Bdh2, Bmyc, Bst2, Btnl9, C1rl, C2cd4b, C9, Cacna1s, Cadm3, Camk1d, Camk2n2, Capn3, Ca1, Ca3, Ca5a, Casp3, Ccdc80, Ccl19, Ccm2l, Ccnd1, Ccnh, Cd207, Cd209f, Cd34, Cd59b, Cd74, Cd82, Cd83, Cd9, Cdc37, Cdcp2, Cdh1, Cdh5, Cdk5rap1, Cebpa, Cebpe, Cel, Cela1, Cela2a, Cela3b, Ces2c, Ces3b, Cfd, Cgn, Chac2, Chic1, Chid1, Chrna4, Chst7, Cib3, Cidea, Ckb, Ckm, Ckmt2, Cldn1, Cldn14, Cldn5, Clec4f, Clic3, Clps, Cmpk2, Cnn1 (PMID 25620056)
- Cnpy4, Col1a1, Col1a2, Col3a1, Col5a1, Colec11, Comt, Coq10a, Cotl1, Cox5a, Cox6a1, Cox7a1, Cpa1, Cpa2, Cpb1, Crem, Cryl1, Cs, Csl, Cstf3, Cth, Ctrb1, Ctrc, Ctrl, Ctsb, Cuzd1, Cwf19l1, Cx3cr1, Cxcl10, Cxcl12, Cxcl14, Cxcl9, Cyb5b, Cyb5r3, Cyc1, Cycs, Cyp17a1, Cyp1a2, Cyp26a1, Cyp27a1, Cyp2c55, Cyp2j5, Cyp2j6, Cyp2j8, Cyp2r1, Cyp3a11, Cyp3a25, Cyp3a44, Cyp3a57, Cyp3a59, Cyp51, Cyp7b1, Cyp8b1, Dab2, Dbi, Dcaf12l1, Dclk3, Dct, Ddah1, Dhcr7, Dhrs1, Dhrs11, Dhrs7b, Dhx58, Dio1, Dipk1a, Disp2, Dlat, Dlc1, Dmbt1, Dnajb1, Dnase1l1, Dnase1l3, Dock3, Dock8, Dpys, Dsc2, Dsg2, Dsp, Dtx4, Dusp6, Dynll2, Ebp, Echdc1, Ecm1, Ednra, Eepd1, Egln3, Egr1, Ehd3, Eipr1, Elac2, Elk3, Ell3, Elovl1, Elovl2, Elovl3, Elovl5, Elovl6, Eno1, Enpp1, Eps8l2, Erc2, Ergic1, Ergic3, Ethe1, Etnppl, F11, Fabp3, Fabp4, Fabp5, Fads1, Fads2, Fam169b, Fam20c, Mims1, Fam32a, Fasn, Fcna, Fdft1, Fdps, Fdxr, Fkbp4, Flna, Fndc5, Folr2, Fos, Fstl1, Ftl1, Ftl2-ps, Fxyd6, Fzd8, G6pdx, Gale, Galm, Galt, Gas1, Gas2, Gas7, Gask1a, Gatm, Gba2, Gbe1, Gbp2, Gbp3, Gbp6, Gbp7, Gcat, Gch1, Gclc (PMID 25620056)
- Gdf10, Gdf15, Gdf2, Gfm2, Ggct, Ggcx, Ggnbp1, Ggt6, Gimap9, Glb1, Glod5, Gls2, Gna14, Gngt1, Gnpda1, Got1, Gp2, Gpam, Gpat2, Gpx1, Grk5, Gsap, Gsdmd, Gspt1, Gstm7, Gstp1, Gstp2, Gucy1b1, Gvin1, H2-Aa, H2-Ab1, H2az1, H2-DMa, H2-DMb1, H2-Eb1, H2-K2, H2-Q1, H2-Q5, H2-Q7, H4c9, Habp2, Hacd2, Hao1, Hao2, Hdac11, Hes6, Heyl, Hibadh, Higd1a, Hikeshi, Hmgcr, Hmgcs1, Hnrnpc, Hpgd, Hrc, Hsbp1l1, Hsd17b6, Hsd17b7, Hsd3b5, Hsd3b6, Hsd3b7, Hsp90ab1, Hspa4, Hspb1, Icam2, Idh1, Idh3a, Idi1, Idnk, Ido2, Ifi203, Ifi208, Ifi27, Ifi27l2a, Ifih1, Ifit1, Ifit3, Igfals, Ighm, Igh-VJ558, Igtp, Il13ra2, Il17rb, Impa1, Impg2, Insc, Irak1, Irf5, Irf6, Irgm1, Irgm2, Isg15, Itga9, Jmjd8, Kcne3, Kcnk10, Kcnq1, Kcp, Keg1, Klk1, Klk1b22, Klk1b24, Klk1b26, Klk1b3, Klk1b4, Klk1b5, Klk1b8, Kmt5a, Kpnb1, Krt19, Krt31, Krt8, Krt83, Kynu, Lactb2, Lad1, Lama1, Lama4, Lamp3, Lap3, Lasp1, Letm1, Lgals1, Lgr5, Lhfpl6, Lhx2, Limd2, Lman2l, Loxl4, Lpl, Lrat, Lrit1, Lrit2, Lrp3, Lrtm1, Lsm10, Lsr, Lss, Lst1, Lum, Ly6a, Ly6c1, Ly6e, Ly86, Lyz2, Maged2, Mapk3, Marcksl1, Mblac2, Mboat7 (PMID 25620056)
- Mcm10, Mdh1, Me1, Mest, Mettl17, Mettl23, Mfap4, Slc68a1, Mgam, Mgl2, Mgp, Mif, Mkks, Mmaa, Mmab, Mmd2, Mme, Mmp19, Mmrn1, Ifi211, Mob3b, Mogat2, Mov10, Mpv17, Mpzl1, Mreg, Mrpl14, Mrpl15, Ms4a4b, Msmo1, Mtch2, Mtfp1, Mtmr7, Mto1, Mup1, Mup21, Mup6, Mvd, Mvk, Mybpc1, Mybph, Myh1, Myh11, Myh4, Myl1, Myl2, Myl3, Myl9, Mylk, Myo5b, N4bp2l1, Nat8f1, Ncald, Ncmap, Ndrg1, Ndufa13, Ndufa5, Ndufab1, Ndufaf6, Ndufb8, Ndufb9, Neb, Necab1, Nfe2, Nfyb, Ngfr, Nipal1, Nit2, Nkd1, Nme1, Nostrin, Notum, Nqo2, Nr0b2, Nr1d1, Nr2f6, Nr5a2, Nsdhl, Nt5e, Ntn3, Ntrk2, Nudt1, Nxpe2, Oaf, Oas1a, Oasl1, Oasl2, Oat, Oaz1, Oit3, Oma1, Or5k14, Ormdl1, Ormdl2, Osgep, Otc, P2rx4, P2ry1, Pah, Paox, Papss2, Parp3, Pax2, Pcbd1, Pcsk9, Pde2a, Pde4b, Pde9a, Pdilt, Pdk1, Pdk4, Pdlim3, Pdzk1, Pelp1, Penk, Pfkfb3, Pgam1, Pgam2, Pgd, Pgpep1, Phf11b, Phf11d, Pilra, Pkhd1, Pklr, Pla2g6, Plvap, Plxna2, Pmepa1, Pmf1, Pmvk, Pnkd, Pnlip, Pnliprp1, Pnliprp2, Pnpla1, Pnpla3, Pnpla5, Podn, Pomt1, Ppard, Ppfia4, Ppia, Ppid, Ppp1r14a, Ppp1r3g, Ppp4r4, Prdx6, Prkra, Prlr (PMID 25620056)
- Prok1, Prps2, Prss2, Psen2, Psmb10, Psmb9, Psme2, Pstpip2, Ptgr1, Ptgr2, Pth1r, Ptk2b, Ptms, Ptprf, Ptprk, Pvalb, Pxdn, Pygl, Qdpr, Qrsl1, Rab20, Rab23, Raet1e, Ran, Raph1, Rasl2-9, Rdh11, Reg1, Reg2, Reg3b, Reg3d, Retn, Retnla, Rfc5, Rfx4, Rgs5, Rnase1, Rnaseh2c, Rnd1, Rnf125, Rnf13, Rnf141, Rnf144a, Rnf213, Rnf5, Robo1, Rpa1, Rprd1a, Rps4l, Rsad2, Rspo3, Rtl8b, Rtl8c, Rtp4, Rxrg, S100a10, S100a4, S100a6, Samhd1, Sap18, Sbk1, Sc5d, Scap, Scd1, Scd3, Scpep1, Sdhb, Sdr9c7, Selenoi, Septin9, Serpina6, Serpina9, Serpinb9, Serpinf1, Serpinh1, Serpini2, Setd4, Sftpd, Sfxn5, Sgk2, Sgpl1, Shank2, She, Shisa5, Sigirr, Siglec1, Sigmar1, Slc13a2, Slc13a3, Slc15a4, Slc17a2, Slc17a3, Slc17a4, Slc19a2, Slc22a27, Slc22a28, Slc22a29, Slc22a30, Slc22a4, Slc22a7, Slc25a1, Slc25a23, Slc25a4, Slc25a44, Slc25a45, Slc25a48, Slc26a10, Slc26a4, Slc26a6, Slc2a2, Slc2a4, Slc2a9, Slc30a10, Slc39a4, Slc39a8, Slc44a3, Slc46a1, Slco1a4, Sln, Smagp, Smim1, Snrpn, Sort1, Sox7, Sparc, Spata22, Spc24, Spc25, Spink1, Spon2, Spsb4, Sqle, Srd5a1, Srebf1, Ssr1, St13, St6gal1, Stab1, Stard4, Steap3, Stk16, Stom, Sucnr1, Suds3, Sulf2, Sult1c2, Sult3a1, Sult5a1, Sun3, Susd4 (PMID 25620056)
- Sycn, Syt1, Syt3, Sytl1, Sytl4, Sytl5, Tagln, Tap1, Tars1, Tars2, Tbxa2r, Tbxas1, Tdp2, Tex22, Tff2, Tfpi2, Tgtp1, Tiam2, Timd2, Timd4, Tjp3, Tk1, Tkfc, Tkt, Tlcd2, Tle5, Tle6, Tm6sf2, Tm7sf2, Tmc6, Tmem135, Tmem141, Tmem144, Tmem14c, Tmem150a, Tmem204, Tmem218, Tmem25, Tmem37, Tmem51, Tmx2, Tnnt3, Tor1aip2, Tpk1, Tpm1, Tpm2, Trim14, Trim21, Trim34a, Trip12, Try4, Try5, Tsen34, Tspan18, Ttn, Tuba1a, Tuba1b, Tuba1c, Tuba4a, Tubb2a, Tubb2a-ps2, Tubb4b, Tubb5, Tufm, Txndc15, Txnl4a, Txnl4b, Txnrd2, Tyw5, U2af1l4, Ube2l3, Ube2n, Ube2u, Ubxn1, Uck1, Ucp1, Ugdh, Ugp2, Ugt1a10, Ugt2b1, Ugt2b34, Ugt2b35, Ugt2b37, Ugt2b5, Uhrf2, Umps, Unc13b, Unc5a, Unc93a, Upp2, Uqcrb, Uros, Ushbp1, Usp14, Usp18, Vars2, Vegfb, Vgll4, Vim, Vps13d, Vsig4, Wdfy1, Wdpcp, Wdr91, Wnt9b, Xaf1, Xkr9, Xlr3b, Zfand4, Zg16 (PMID 25620056)
- Bcl2, Cav1, Dhh, Gpx3, Map3k20, Pik3r1, Ptch1, Wif1 (PMID 21624382)
- Apoe, Cd1d1, Ldlr, Mttp, Psap, Scarb1 (PMID 25448806)

Nanotubes, Carbon analog results in increased expression of mRNA:
- Aaas, Aadac, Aars1, Abca4, Abcb1b, Abcc6, Abcf2, Abhd11, Abhd12, Abhd5, ABP1, Abracl, Abtb2, Acads, Acap3, Acat2, Soat2, Acat3, Acer3, Ackr1, Acot10, Acot5, Acot9, Acp1, Acp2, Acp5, Acsl4, Acsm1, Acta1, Acta2, Actg1, Actg2, Actn1, Actr1b, Actr3, Acvr1b, Acy1, Ada, Adam8, Adamts14, Adamts2, Adamts4, Adar, Adat3, Adgra2, Adgrg3, Adgrl4, Adora1, Adora2a, Adora2b, Adora3, Adra2a, Adrb2, Adrm1, Adsl, Adss1, Aen, Afg3l1, Afp, Agfg1, Agpat2, Agpat3, Agpat5, Agr2, Agtrap, Ahcy, Ahcyl1, Ahsg, Ahsp, Aida, Aif1, Aif1l, Aifm3, Aimp2, Ajap1, Ajuba, Ak2, Akr1b1, Akr1b8, Akt1s1, Akt2, Aldh18a1, Aldh1a3, Aldh1b1, Aldoc, Alg3, Alg8, Alkal1, Alox12e, Alox15, Alox5ap, Alpl, Alyref, Alyref2, Ambp, Amd2, Amdhd2, Amigo3, Amn, Ampd2, Ampd3, Anapc15, Angptl4, Ankfy1, Ankrd1, Ankrd13c, Ankrd22, Ankrd28, Ankrd34a, Ankrd37, Ankrd49, Ankrd52, Anln, Anp32b, Anp32e, Anxa1, Anxa3, Aoah, Ap2b1, Ap2m1, Ap2s1, Ap3s1, Apex1, Aph1a, Apob, Apobec1, Apobr, Apoc2, Apod, Apol9a, Apold1, Apoo, Aprt, Aqp3, Aqp4, Areg, Arf4, Arfgap1, Arfgap3, Arfgef2, Arfgef3, Arg1, Arg2, Arhgap11a, Arhgap40, Arhgap8, Arid5a, Arl1, Arl11, Arl15, Arl4a (PMID 25554681)
- Arl6ip5, Armc6, Armcx3, Armcx4, Arpc1b, Arpc3, Arpc4, Arrb2, Arrdc4, Arsg, Arsi, Artn, Asb11, Asb4, Asf1b, Asgr2, Asns, Aspm, Ass1, Atad3a, Atad5, Atf3, Atg3, Atg4b, Atic, Atp10a, Atp10b, Atp1a1, Atp1a3, Atp5po, Atp6ap2, Atp6v0a4, Atp6v0c, Atp6v0d1, Atp6v0d2, Atp6v0e, Atp6v1a, Atp6v1b2, Atp6v1c1, Atp6v1h, Atp8b1, Atp8b4, Aunip, Aup1, Aurka, Awat1, Axl, B2m, B3gnt3, B4galt1, B4galt2, B4galt5, Bak1, Banf1, Bard1, Basp1, Batf, Batf2, Batf3, Bax, Baz1a, Bcap29, Bcat1, Bcl2a1c, Bcl2l11, Bcl2l14, Bcl2l15, Bcl3, Bcl6b, Bcl7c, Bdh2, Bdkrb1, Bean1, Bex3, Bex6, Bgn, Bhlha15, Bhlhe40, Bid, Blm, Blvra, Bmp1, Bmper, Bnip2, Bop1, Bpifa1, Bpifb1, Brca2, Bri3bp, Brinp1, Brip1, Bscl2, Btbd1, Btbd17, Btk, Bub1, Bub1b, Bud31, Bysl, Bzw1, Bzw2, C1qa, C1qb, C1qbp, C1qc, C1qtnf1, C1qtnf5, C1qtnf6, C1ra, C1rb, C3, C3ar1, C4bp, C5ar1, Cacul1, Cacybp, Calca, Calhm6, Calr, Calu, Camk2d, Camk2n2, Capg, Capn6, Capn9, Capza1, Capzb, Ca13, Ca6, Carhsp1, Carm1, Cars1, Casp1, Casp4, Casp7, Casp8, Cav3, Cavin3, Ccbe1, Ccdc167, Ccdc25, Ccdc71l, Ccdc86, Ccdc93, Cck, Ccl1, Ccl11, Ccl12, Ccl17, Ccl19 (PMID 25554681)
- Ccl2, Ccl22, Ccl24, Ccl3, Ccl4, Ccl7, Ccl8, Ccl9, Ccn1, Ccn2, Ccn4, Ccn5, Ccna1, Ccna2, Ccnb1, Ccnb2, Ccnd3, Ccne1, Ccnf, Ccno, Ccny, Ccnyl1, Ccr1l1, Ccr2, Ccr3, Ccr5, Cct3, Cct6a, Cct8, Cd109, Cd14, Cd151, Cd164l2, Cd177, Cd200r1, Cd200r2, Cd200r4, Cd209d, Cd209e, Cd248, Cd274, Cd276, Cd2bp2, Cd300lb, Cd300ld, Cd300lf, Cd302, Cd33, Cd34, Cd37, Cd44, Cd47, Cd48, Cd52, Cd53, Cd63, Cd68, Cd69, Cd80, Cd83, Cd84, Cd86, Cda, Cdc20, Cdc20b, Cdc25a, Cdc25c, Cdc42ep2, Cdc42ep4, Cdc42se1, Cdc6, Cdca2, Cdca3, Cdca4, Cdca5, Cdca8, Cdhr1, Cdk1, Cdk2ap1, Cdk4, Cdk7, Xtbd1, Cdkn3, Cdt1, Cdv3, Ceacam10, Cebpe, Cebpg, Celf1, Cenph, Cenpi, Cenpk, Cenpl, Cenpm, Cenpn, Cenpp, Cenpq, Cenps, Cenpt, Cenpu, Cenpw, Cep55, Cers3, Cers6, Cfb, Cfi, Cfl1, Cfl2, Cfp, Cgas, Cgref1, Ch25h, Chac2, Chaf1a, Chaf1b, Chil3, Chil4, Chia1, Chid1, Chl1, Chmp4b, Chmp6, Chn1, Chrdl2, Chrna7, Chst11, Chsy3, Chtf18, Ciao2a, Cideb, Cinp, Cisd2, Cish, Cited4, Ckap2, Ckap2l, Ckap4, Ckb, Cklf, Cks1b, Cks2, Clca2, Clcn7, Clcnkb, Cldn2, Clec10a, Clec11a, Clec4a1, Clec4a3, Clec4b1 (PMID 25554681)
- Clec4e, Clec4n, Clec7a, Clic4, Clip4, Clmp, Clns1a, Cltb, Clu, Cmpk1, Cmtm2a, Cmtm4, Cndp2, Cnot11, Coa7, Col18a1, Col1a2, Col23a1, Col4a1, Col4a2, Col5a1, Col5a2, Col6a2, Col7a1, Colgalt1, Commd1, Comtd1, Cope, Copg2, Cops3, Coq10b, Coq7, Corin, Coro2a, Cotl1, Cox18, Cp, Cpeb3, Cpne2, Cpox, Cpt2, Cptp, Cpxm1, Cpz, Crct1, Creb1, Creb3l1, Creld2, Crlf2, Cse1l, Csf1, Csf2, Csf2rb, Csf2rb2, Csf3, Csl, Cspg4, Cstb, Ctps1, Ctsa, Ctsb, Ctsc, Ctsd, Ctsh, Ctsk, Ctsl, Ctss, Ctsz, Cttn, Cxcl1, Cxcl10, Cxcl12, Cxcl17, Cxcl2, Cxcl3, Cxcl5, Cxcl9, Cxcr1, Ackr3, Cyb5b, Cyba, Cyc1, Cycs, Cyp1b1, Cyp3a13, Cyp4a14, Cyp4f16, Cyp4f18, Cyp51, Cyp7b1, Cysltr1, Cystm1, Cyth4, D16Ertd472e, D2Ertd295e, Dach1, Dact1, Dapk3, Dapp1, Daxx, Dbn1, Dbnl, Dcaf7, Dcakd, Dck, Dclk1, Dcstamp, Dctd, Dctpp1, Dcun1d5, Dda1, Slc19a2, Ddah1, Ddhd1, Ddit4, Ddost, Ddx19a, Ddx21, Ddx28, Ddx39a, Ddx39b, Ddx41, Depdc1a, Depdc1b, Dera, Derl1, Derl2, Derl3, Des, Desi1, Deup1, Dgat2, Dhcr7, Dhh, Dhps, Dhx29, Dhx58, Diaph3, Dio2, Dipk1b, Dis3, Disp2, Dkk2, Dmbt1, Dmkn, Dnaaf10, Dnajb11, Dnajc16, Dnajc19, Dnajc25, Dnmt1 (PMID 25554681)
- Dnmt3l, Dnph1, Doc2b, Dock2, Dok2, Dok3, Dok7, Donson, Dpep2, Dph1, Dph2, Dpp9, Dpysl3, Dscc1, Dsn1, Dtl, Dtx3l, Dtymk, Duox1, Duoxa1, Dusp13b, Dusp2, Dusp6, Dusp7, Dut, Dynll2, Dysf, E2f7, E2f8, Ebi3, Ebna1bp2, Ece2, Ecm1, Ect2, Edem1, Edn1, Eef1e1, Eef1g, Efemp2, Efhd2, Efr3b, Efs, Eftud2, Egln3, Egr2, Ehd1, Ehd2, Ehd3, Eid2, Eif1a, Eif1ad, Eif1ax, Eif1-ps1, Eif2ak2, Eif2b3, Eif2s1, Eif2s2, Eif3b, Eif3i, Eif4a1, Eif4e, Eif4e2, Eif4ebp1, Eif5a, Eif6, Eipr1, Ell2, Eln, Elob, Elovl1, Elovl7, Emc10, Emc8, Eme1, Emilin1, Emp1, Emp3, Enc1, Entpd1, Entpd3, Epha2, Epsti1, Ercc6l, Ereg, Erfe, Ergic1, Ergic2, Erp29, Esco2, Esd, Espl1, Esyt1, Etf1, Ethe1, Etv4, Etv6, Eva1a, Evi2a, Exo1, Exosc6, Exosc8, Ext1, Ezh2, F13a1, F2r, F3, F7, Fabp4, Fabp5, Fabp7, Fam107a, Fam111a, Fam167b, Fam20c, Fam219a, Fam25a, Fam3b, Fam98a, Fanci, Farsb, Fas, Fastkd3, Fbl, Fblim1, Fbln2, Fbp1, Fbxl5, Fbxo15, Fbxo42, Fbxo5, Fbxw10, Fcer1g, Fcgbp, Fcgr1, Fcgr2b, Fcgr3, Fcgr4, Fcrlb, Fdx1, Fen1, Fer, Fermt2, Fermt3, Fes, Fetub, Ffar2, Fgb, Fgd3, Fgfbp1, Fgg (PMID 25554681)
- Fgl1, Fgl2, Fgr, Fig4, Fignl1, Filip1l, Fjx1, Fkbp10, Fkbp1b, Fkbp2, Flnb, Flt3, Flywch2, Fmnl1, Fn1, Fndc3b, Fndc4, Fnip2, Folr2, Fos, Fosl1, Fosl2, Foxm1, Foxn2, Foxn4, Foxo3, Foxs1, Frmd5, Fscn1, Fstl1, Fstl3, Fth1, Ftl1, Ftl2-ps, Ftsj3, Fuca2, Fuom, Furin, Fut4, Fxn, Fxyd4, Fxyd5, Fyb1, Fzr1, G3bp1, G6pd2, G6pdx, Gadd45g, Gal3st2, Gale, Galnt1, Galnt16, Galnt6, Gapdh, Gars1, Gart, Gas2l3, Gatad1, Gatc, Gatm, Gba1, Gc, Gbe1, Gbp5, Gbp6, Gbp9, Gch1, Gclc, Gcnt1, Gda, Gdap10, Gdf15, Gdnf, Gemin6, Gen1, Get3, Get4, Gfus, Ggct, Gimap4, Gins1, Gins2, Gipc1, Gja1, Gjb1, Gjb2, Gjb3, Gjb4, Gk, Glipr1, Glipr2, Glod5, Glrx, Glrx2, Gmds, Gmppb, Gmps, Gna13, Gnai1, Gnb1, Gng12, Gnl3, Gnpda1, Gnpnat1, Gnptab, Golm1, Golt1b, Gorasp2, Gosr2, Got1, Gpaa1, Gpatch4, Gpn2, Gpnmb, Gpr137b, Gpr141, Gpr160, Gpr171, Gpr176, Ackr5, Gpr35, Gpr4, Gpr65, Gpr68, Gpr84, Gpr88, Gprc5b, Gpx7, Gramd2a, Grina, Grn, Grpel1, Grpr, Grwd1, Gsdmd, Gsdme, Gspt1, Gsr, Gsta1, Gstm5, Gtf2f1, Gtf2f2, Gtf2h2, Gtpbp8, Gtse1, Gusb, Gxylt1, H13, H1f1, H2ac10, H2ac11 (PMID 25554681)
- H2ac12, H2ac15, H2ac19, H2ac20, H2ac22, H2ac4, H2aj, H2ax, H2az1, H2bc18, H2-T13, H2-D1, H2-DMb2, H2-K1, H2-M11, H2-M2, H2-Q2, H2-Q5, H2-Q6, H2-Q7, H2-T10, H2-T22, H2-T23, H2-T24, H3c1, H3c14, H3c8, H4c9, Hacd1, Hacd2, Has1, Has2, Haspin, Hat1, Haus6, Haus7, Havcr2, Hax1, Hbegf, Hcar2, Hcls1, Hdlbp, Hebp1, Hells, Helz2, Herc6, Hgfac, Hic1, Hif1a, Hipk2, Hipk3, Hjurp, Hk1, Hk2, Hk3, Hkdc1, Hmbs, Hmga1, Hmgb2, Hmgcs1, Hmgn2, Hmox1, Hmox2, Hnrnpa0, Hnrnpab, Hnrnpk, Hpcal1, Hpdl, Hpse, Hpx, Hrct1, Hsd17b12, Hsd17b7, Hspa13, Hspa4, Hspa5, Hspa8, Hspb6, Hspb7, Hspb8, Hspd1, Hspe1, Htr2a, Htr7, Htt, Hvcn1, Hyls1, Iah1, Iars1, Icam1, Id2, Ier5, Ier5l, Ifi204, Ifi213, Ifi27l2b, Ifi30, Ifi35, Ifi47, Ifih1, Ifit1, Ifit2, Ifit3, Ifitm2, Ifitm3, Ifitm6, Ifnar1, Ifrd1, Igf1, Igf2bp2, Igfbp4, Igha, Igh-V, Igh-VJ558, Igk, Igkv10-96, Igkv13-84, Igkv2-137, Igkv4-53, Igkv4-59, Igkv8-30, Igkv9-120, Igsf6, Igtp, Iigp1, Ikbip, Ikbke, Ikzf4, Il10ra, Il11, Il13, Il13ra1, Il17ra, Il18bp, Il1a, Il1r1, Il1rn, Il21r, Il2ra, Il2rg, Il31ra, Il33, Il36g, Il3ra, Il4, Il4i1, Il4ra, Il6, Il7r, Immt (PMID 25554681)
- Impa2, Impdh2, Incenp, Inf2, Inhba, Inhbb, Ino80c, Inpp5j, Insl6, Ints5, Ipo4, Ipo5, Iqgap3, Irak3, Irf5, Irf7, Irf9, Irgm1, Irgm2, Isg15, Isg20, Isoc1, Isyna1, Itga3, Itga5, Itga7, Itgae, Itgav, Itgax, Itgb1bp1, Itgb2, Itgb3, Itgb6, Itih4, Itm2a, Itpa, Jade2, Jagn1, Jak3, Jam2, Jaml, Jmjd6, Jpt1, Jpt2, Junb, Kalrn, Kars1, Kazn, Kbtbd6, Kcne3, Kcne4, Kcnip3, Kcnj8, Kcnk1, Kcnk13, Kcnn4, Kctd11, Kctd17, Kctd20, Kdelr1, Kdelr2, Kdelr3, Kdsr, Khdrbs3, Kif11, Kif18b, Kif20a, Kif20b, Mpp1, Kif22, Kif23, Kif2c, Kif4, Kifc5b, Klhl2, Klhl25, Klhl29, Klhl6, Klk13, Kng1, Kng2, Knl1, Kntc1, Kpna2, Kpna3, Krt10, Krt13, Krt18, Krt19, Krt42, Krt7, Krt8, Krt80, Krt81, Krt85, Krtap11-1, Kti12, Kynu, Lacc1, Lactb, Lair1, Lama1, Lamc2, Lamp3, Lap3, Larp1b, Larp4, Lat2, Slc7a8, Lbp, Lcn2, Lcp1, Ldha, Lfng, Lgals1, Lgals3, Lgals3bp, Lgals9, Lgalsl, Lgi2, Lgmn, Lhfpl2, Lhx2, Lhx9, Lig1, Lilra6, Pirb, Lilrb4a, Lilrb4b, Limk1, Lin9, Lipe, Litaf, Lix1l, Lman1, Lman2, Lmcd1, Lmna, Lmnb1, Lmo1, Lmo4, Lnpep, Lox, Loxl1, Loxl2, Loxl4, Lpcat3, Lpl, Lpxn, Lrcol1, Lrp12, Lrr1 (PMID 25554681)
